cup-1 (WB:WBGene00000842)
Organism: Caenorhabditis elegans
Type: Gene Ontology causal activity model

Annotated activities:
- WBGene00000842 acts causally upstream of or within endocytosis [mutant phenotype: PMID 11560892]